Castor Oil
Rattus norvegicus, Comparative Toxicogenomics Database, MeSH D002368

Castor Oil results in increased expression of protein:
- Pafah1b1 (PMID 1354728)

Interactions in context:
- isosorbide-5-mononitrate inhibits the reaction [Castor Oil results in increased expression of PAFAH1B1 protein] (PMID 8738301)
